MNXR205384: reaction in the MetaNetX namespace

Reaction: (S)-carnitine [side 1] + O-pentadecanoylcarnitine [side 2] = (S)-carnitine [side 2] + O-pentadecanoylcarnitine [side 1]
Mass and charge balanced. Transport between compartments.
Compounds:
- (S)-carnitine (MNXM1105736; chebi:11060), C7H15NO3, charge 0, SMILES C[N+](C)(C)C[C@@H](O)CC(=O)[O-]
- O-pentadecanoylcarnitine (MNXM1370409; chebi:131886), C22H43NO4, charge 0, SMILES CCCCCCCCCCCCCCC(=O)OC(CC(=O)[O-])C[N+](C)(C)C

The same reaction in each source database:
- VMH HMR_2624: L-Carnitine [cytosol] + pendtadenoyl carnitine [mitochondrion] => L-Carnitine [mitochondrion] + pendtadenoyl carnitine [cytosol]
- VMH HMR_2799: L-Carnitine [cytosol] + pendtadenoyl carnitine [endoplasmic reticulum] => L-Carnitine [endoplasmic reticulum] + pendtadenoyl carnitine [cytosol]
